Subunit: KIT
Organism: Homo sapiens

Complexes listed under this subunit:
- SOCS6, KIT [PDB; PDB:2vif]
- KIT x2, KITLG x2 [PDB; PDB:2e9w, PDB:8dfp, PDB:8dfm, PDB:8dfq]
- KIT x2 [PDB; PDB:6gqk, PDB:8pq9, PDB:1pkg, PDB:8pqg, PDB:8pqa, PDB:8pqf, PDB:8pqe, PDB:6itt]